Caption: The Fog Signaling Pathway. Fog is a large secreted protein which acts as a ligand for Mist, a seven pass transmembrane GPCR. In its ligand-free state Mist is predicted to interact with inactive, GDP-bound Cta. Once Fog binds Mist, it likely stimulates Cta's exchange of GTP for GDP, which allows Cta to dissociate from its trimer partners, Gβ and Gγ. Cta-GTP binds to RhoGEF2 which can then act as a GEF for Rho1. In its GTP-bound form Rho1 then activates Rok. Finally, the regulatory light chain of non-muscle myosin II, Spaghetti squash, is phosphorylated by active Rok to induce apical actomyosin network contraction in the cells which receive the Fog signal. Boxed are vertebrate components of Rho axis signaling which act in a similar manner to induce actomyosin cytoskeleton rearrangements. In vertebrates, Rok is known to phosphorylate many proteins which interact with actin, activating some and inactivating others.
Paper: The Fog signaling pathway: Insights into signaling in morphogenesis. Alyssa J. Manning, et al. Dev Biol. 2014 Oct 1;394(1):6-14. PMC4182926, F1
Pathway figure: Fog Signaling Pathway
